Rab2a: innate immunity interactions
Curated in InnateDB. Organism: Mus musculus.

- Eed physically associates with Rab2a (physical association). coimmunoprecipitation, stem cell, embryo, PMID 24457600